Ortholog: neurotrophin 4
KEGG ortholog K12457
Symbol: NTF4

Pathways
- MAPK signaling pathway (map04010)
- Ras signaling pathway (map04014)
- PI3K-Akt signaling pathway (map04151)
- Neurotrophin signaling pathway (map04722)

Diseases
- Primary open angle glaucoma (H00612)

Functional classification
- KEGG Orthology (KO) > Brite Hierarchies > Protein families: signaling and cellular processes > Cytokines and neuropeptides
- Cytokines and neuropeptides > Cytokines > Growth factors (RTK binding)

Genes in model organisms
- Homo sapiens (human): NTF4
- Mus musculus (house mouse): Ntf5
- Rattus norvegicus (rat): Ntf4

References
- Reichardt LF. Neurotrophin-regulated signalling pathways. Philos Trans R Soc Lond B Biol Sci 361:1545-64 (2006) doi:10.1098/rstb.2006.1894
- Berkemeier LR et al. Neurotrophin-5: a novel neurotrophic factor that activates trk and trkB. Neuron 7:857-66 (1991) PMID:1742028
